Curated chemical-gene interactions, Comparative Toxicogenomics Database
Organism: Phalacrocorax auritus

The compound analog results in increased expression of mRNA:
- ACSL5, ALAS1, CYP1A4, CYP3A7, UGT1A1 (PMID 26894911)

The compound analog results in decreased expression of mRNA:
- IL16, THRSP (PMID 26894911)

The compound results in decreased expression of mRNA:
- IL16 (PMID 26894911)

Compound: decabromobiphenyl ether (MeSH C010902)
